UDP-N-acetyl-3-dehydro-alpha-D-glucosamine 3-aminotranferase
Rhea reaction RHEA:69468

Enzyme classification: EC 2.6.1.122, UDP-N-acetyl-3-dehydro-alpha-D-glucosamine 3-aminotranferase
Equation: UDP-2-acetamido-3-amino-2,3-dideoxy-alpha-D-glucopyranose + 2-oxoglutarate = UDP-2-acetamido-3-dehydro-2-deoxy-alpha-D-glucopyranose + L-glutamate
Left side:
- UDP-2-acetamido-3-amino-2,3-dideoxy-alpha-D-glucopyranose [UDP-2-acetamido-3-ammonio-2,3-dideoxy-α-D-glucopyranose(1−)]: CHEBI:184123; formula C17H27N4O16P2, charge -1; SMILES CC(=O)N[C@H]1[C@@H](OP(=O)([O-])OP(=O)([O-])OC[C@H]2O[C@@H](n3ccc(=O)[nH]c3=O)[C@H](O)[C@@H]2O)O[C@H](CO)[C@@H](O)[C@@H]1[NH3+]
- 2-oxoglutarate [2-oxoglutarate(2−)]: CHEBI:16810; formula C5H4O5, charge -2; SMILES O=C([O-])CCC(=O)C(=O)[O-]
Right side:
- UDP-2-acetamido-3-dehydro-2-deoxy-alpha-D-glucopyranose [UDP-2-acetamido-2-deoxy-3-dehydro-α-D-glucopyranose(2−)]: CHEBI:78981; formula C17H23N3O17P2, charge -2; SMILES CC(=O)N[C@@H]1C(=O)[C@H](O)[C@@H](CO)O[C@@H]1OP(=O)([O-])OP(=O)([O-])OC[C@H]1O[C@@H](n2ccc(=O)[nH]c2=O)[C@H](O)[C@@H]1O
- L-glutamate [L-glutamate(1−)]: CHEBI:29985; formula C5H8NO4, charge -1; SMILES [NH3+][C@@H](CCC(=O)[O-])C(=O)[O-]
Reaction SMILES (left to right): CC(=O)N[C@H]1[C@@H](OP(=O)([O-])OP(=O)([O-])OC[C@H]2O[C@@H](N3C=CC(=O)NC3=O)[C@H](O)[C@@H]2O)O[C@H](CO)[C@@H](O)[C@@H]1[NH3+].O=C([O-])CCC(=O)C(=O)[O-]>>CC(=O)N[C@@H]1C(=O)[C@H](O)[C@@H](CO)O[C@@H]1OP(=O)([O-])OP(=O)([O-])OC[C@H]1O[C@@H](N2C=CC(=O)NC2=O)[C@H](O)[C@@H]1O.[NH3+][C@@H](CCC(=O)[O-])C(=O)[O-]
Status: approved, chemically balanced.
Cross-references: KEGG R12936; MetaCyc RXN-22424

Enzymes curated in Swiss-Prot (1 proteins, 1 organisms):
- Acidithiobacillus ferrooxidans (strain ATCC 23270 / DSM 14882 / CIP 104768 / NCIMB 8455) (Ferrobacillus ferrooxidans (strain ATCC 23270)): gnnB, UDP-N-acetyl-3-dehydro-alpha-D-glucosamine 3-aminotransferase (B7JA35; physiological direction right-to-left; experimental; PMID:15044494)

Literature: PMID:15044494
